Cyp7a1, cytochrome P450, family 7, subfamily a, polypeptide 1 (Rattus norvegicus)

Lipid-related gene in the LIPID MAPS Proteome Database (LMP012510). Gene ID 25428. UniProt P18125.

Synonyms: CHAP; CYP7; CYP7S1;
Alternate names: cholesterol 7-alpha-monooxygenase; CYPVII; cytochrome P450, 7a1; cholesterol 7-alpha hydroxylase; cholesterol 7-alpha-hydroxylase; cytochrome P450 (cholesterol hydroxylase 7 alpha);
Map Location: 5q12
EC Number: 1.14.13.17
Summary: catalyzes the conversion of cholesterol, NADPH, and oxygen to 7-alpha-hydroxycholesterol, NADP(+) and water; plays a role in bile acid biosynthesis and cholesterol metabolism [RGD, Feb 2006]
Catalytic Activity: Cholesterol + NADPH + O(2) = 7-alpha- hydroxycholesterol + NADP(+) + H(2)O. {ECO:0000269 PubMed:1694852, ECO:0000269 PubMed:2335522}.
Cofactor: Name=heme; Xref=ChEBI:CHEBI:30413; Evidence= ;
Enzyme Regulation: Inhibition of activity by bile acid feedback.
Function: Catalyzes a rate-limiting step in cholesterol catabolism and bile acid biosynthesis by introducing a hydrophilic moiety at position 7 of cholesterol. Important for cholesterol homeostasis
Induction: Up-regulated by dietary cholesterol and cholestyramine. Down-regulated by dietary bile acids, such as chenodeoxycholic acid and cholic acid. {ECO:0000269 PubMed:11278771, ECO:0000269 PubMed:1694852, ECO:0000269 PubMed:2335522}.
Pathway: Lipid metabolism; bile acid biosynthesis.
Similarity: Belongs to the cytochrome P450 family
Subcellular Location: Endoplasmic reticulum membrane ; Peripheral membrane protein . Microsome membrane ; Peripheral membrane protein .
Tissue Specificity: Detected in liver (at protein level). Liver
KEGG pathways: Bile secretion; Metabolic pathways; PPAR signaling pathway; Primary bile acid biosynthesis; Steroid hormone biosynthesis
BioCyc pathways: bile acid biosynthesis, neutral pathway
Reactome pathways: Bile acid and bile salt metabolism; Biological oxidations; Cytochrome P450 - arranged by substrate type; Endogenous sterols; Fatty acid, triacylglycerol, and ketone body metabolism; Metabolism; Metabolism of lipids and lipoproteins; PPARA activates gene expression; Phase 1 - Functionalization of compounds; Regulation of lipid metabolism by Peroxisome proliferator-activated receptor alpha (PPARalpha); Synthesis of bile acids and bile salts; Synthesis of bile acids and bile salts via 7alpha-hydroxycholesterol
GO function: cholesterol 7-alpha-monooxygenase activity (IDA); heme binding (IEA); iron ion binding (IEA)
GO process: bile acid biosynthetic process (IDA); cellular response to cholesterol (IDA); cellular response to glucose stimulus (ISS); cholesterol catabolic process (IDA); cholesterol homeostasis (IDA); regulation of bile acid biosynthetic process (IDA)
GO component: endoplasmic reticulum (IEA); intracellular membrane-bounded organelle (IDA); membrane (IEA)
Domains: Cytochrome P450; Cytochrome P450, E-class, group IV; Cytochrome P450, cholesterol 7-alpha-monooxygenase-type; Cytochrome P450, conserved site